MNXR199241: 5alpha-pregnane-3alpha,17alpha-diol-20-one,NADPH---hemoprotein reductase:oxygen oxidoreductase (17alpha-hydroxylating, acetate-releasing)

Reaction: 3alpha,17alpha-dihydroxy-5alpha-pregnan-20-one + [Reduced NADPH---hemoprotein reductase] + O2 = acetate + [Oxidized NADPH---hemoprotein reductase] + androsterone + H2O
Not balanced or not checked.
Compounds:
- 3alpha,17alpha-dihydroxy-5alpha-pregnan-20-one (MNXM1132672; chebi:194477), C21H34O3, charge 0, SMILES CC(=O)[C@@]1(O)CC[C@H]2[C@@H]3CC[C@H]4C[C@H](O)CC[C@]4(C)[C@H]3CC[C@@]21C
- [Reduced NADPH---hemoprotein reductase] (MNXM728239; keggC:C03024)
- O2 (MNXM735438; chebi:15379), O2, charge 0, SMILES O=O
- acetate (MNXM26; chebi:30089), C2H3O2, charge -1, SMILES CC(=O)[O-]
- [Oxidized NADPH---hemoprotein reductase] (MNXM729103; keggC:C03161)
- androsterone (MNXM730462; chebi:16032), C19H30O2, charge 0, SMILES C[C@]12CC[C@@H](O)C[C@@H]1CC[C@@H]1[C@@H]2CC[C@]2(C)C(=O)CC[C@@H]12
- H2O (WATER; mnx:WATER), H2O, charge 0, SMILES [H]O[H]
EC numbers: 1.14.14.32 (17alpha-hydroxyprogesterone deacetylase)

The same reaction in each source database:
- KEGG R13218 (5alpha-pregnane-3alpha,17alpha-diol-20-one,NADPH---hemoprotein reductase:oxygen oxidoreductase (17alpha-hydroxylating, acetate-releasing)): 5alpha-Pregnane-3alpha,17alpha-diol-20-one + [Reduced NADPH---hemoprotein reductase] + Oxygen <=> Androsterone + Acetate + [Oxidized NADPH---hemoprotein reductase] + H2O
